A compound

## Properties
Formula: C3H6NOS2R

## Reactions
Octanoyl-CoA + this compound <=> S-Octanoyl-L-cysteinyl-protein + CoA (R10590, EC 2.3.1.230)
Anthraniloyl-CoA + this compound <=> S-Anthraniloyl-L-cysteinyl-protein + CoA (R11586, EC 2.3.1.262)
S-Octanoyl-L-cysteinyl-protein + (2-Aminobenzoyl)acetate <=> 1-(2-Aminophenyl)decane-1,3-dione + CO2 + this compound (R11589, EC 2.3.1.230)
(L-Cysteinyl)adenylate + Peptidyl-carrier protein <=> AMP + this compound (R12766, EC 6.2.1.69)
ATP + L-Cysteine + Peptidyl-carrier protein <=> AMP + Diphosphate + this compound (R12767, EC 6.2.1.69)

Name of this compound: L-Cysteinyl-protein
KEGG compound C21487
Also called: L-Cysteinyl-[PCP]; L-Cysteinyl-[peptidyl-carrier protein]

## Comment
Generic compound in reaction hierarchy

## Cross-references
PubChem: 333497470
